MNXR185939: reaction in the MetaNetX namespace

Reaction: diphosphate (MNXM11) + prefusarin (MNXM148466) + NADP(+) (MNXM5) + AMP (MNXM728294) + ACP (MNXM740696) + H2O (WATER) = a (5E,7E,9E,11E,13Z)-5,9,11,13-tetramethylpentadeca-5,7,9,11,13-pentaene-2,4-dioyl-[acp] (MNXM147639) + L-homoserine (MNXM353) + ATP (MNXM3) + NADPH (MNXM738702)
Not balanced or not checked.
Compounds:
- diphosphate (MNXM11; chebi:33019), HO7P2, charge -3, SMILES [H]OP(=O)([O-])OP(=O)([O-])[O-]
- prefusarin (MNXM148466; metacycM:CPD-18058), C22H29NO3, charge 0, SMILES C/C=C(C)\C=C(C)\C=C(C)\C=C\C=C(/C)C(=O)C1=CC(CCO)NC1=O
- NADP(+) (MNXM5; chebi:58349), C21H25N7O17P3, charge -3, SMILES NC(=O)C1=CC=C[N+]([C@@H]2O[C@H](COP(=O)([O-])OP(=O)([O-])OC[C@H]3O[C@@H](N4C=NC5=C4N=CN=C5N)[C@H](OP(=O)([O-])[O-])[C@@H]3O)[C@@H](O)[C@H]2O)=C1
- AMP (MNXM728294; chebi:456215), C10H12N5O7P, charge -2, SMILES NC1=NC=NC2=C1N=CN2[C@@H]1O[C@H](COP(=O)([O-])[O-])[C@@H](O)[C@H]1O
- ACP (MNXM740696; seedM:cpd11493)
- H2O (WATER; mnx:WATER), H2O, charge 0, SMILES [H]O[H]
- a (5E,7E,9E,11E,13Z)-5,9,11,13-tetramethylpentadeca-5,7,9,11,13-pentaene-2,4-dioyl-[acp] (MNXM147639; metacycM:CPD-18059), C32H47N3O10PS*2, charge -1, SMILES [*]N[C@@H](COP(=O)([O-])OCC(C)(C)[C@@H](O)C(=O)NCCC(=O)NCCSC(=O)CC(=O)/C(C)=C/C=C/C(C)=C/C(C)=C/C(C)=C\C)C([*])=O
- L-homoserine (MNXM353; chebi:57476), C4H9NO3, charge 0, SMILES [NH3+][C@@H](CCO)C(=O)[O-]
- ATP (MNXM3; chebi:30616), C10H12N5O13P3, charge -4, SMILES NC1=NC=NC2=C1N=CN2[C@@H]1O[C@H](COP(=O)([O-])OP(=O)([O-])OP(=O)([O-])[O-])[C@@H](O)[C@H]1O
- NADPH (MNXM738702; chebi:57783), C21H26N7O17P3, charge -4, SMILES NC(=O)C1=CN([C@@H]2O[C@H](COP(=O)([O-])OP(=O)([O-])OC[C@H]3O[C@@H](N4C=NC5=C4N=CN=C5N)[C@H](OP(=O)([O-])[O-])[C@@H]3O)[C@@H](O)[C@H]2O)C=CC1

The same reaction in each source database:
- ModelSEED rxn44788: ATP + NADPH + L-Homoserine + CPD-18059 = H2O + NADP + PPi + AMP + ACP + prefusarin
